Larotrectinib
KEGG drug group DG02923

## Class
- Antineoplastic
- DG01918  Tyrosine kinase inhibitor
- Metabolizing enzyme substrate
- DG01633  CYP3A/CYP3A4 substrate

## Members
- D11137  Larotrectinib (USAN/INN)
- D11138  Larotrectinib sulfate (JAN/USAN)  <JP/US>

## Comment
- ATC code: L01EX12
